CTAGE15 (Homo sapiens): relations recorded in Comparative Toxicogenomics Database

CTAGE15 is affected by benzo[a]pyrene [PMID 27901495]; obeticholic acid [PMID 27939613].